Curated chemical-gene interactions, Comparative Toxicogenomics Database (part 91 of 110)
Organism: Homo sapiens

- [NOG protein co-treated with trichostatin A co-treated with the compound co-treated with 4-(5-benzo(1,3)dioxol-5-yl-4-pyridin-2-yl-1H-imidazol-2-yl)benzamide] results in decreased expression of RNFT2 mRNA (PMID 27188386)
- [NOG protein co-treated with trichostatin A co-treated with the compound co-treated with 4-(5-benzo(1,3)dioxol-5-yl-4-pyridin-2-yl-1H-imidazol-2-yl)benzamide] results in decreased expression of RNPC3 mRNA (PMID 27188386)
- [NOG protein co-treated with trichostatin A co-treated with the compound co-treated with 4-(5-benzo(1,3)dioxol-5-yl-4-pyridin-2-yl-1H-imidazol-2-yl)benzamide] results in decreased expression of RPAP3 mRNA (PMID 27188386)
- [NOG protein co-treated with trichostatin A co-treated with the compound co-treated with 4-(5-benzo(1,3)dioxol-5-yl-4-pyridin-2-yl-1H-imidazol-2-yl)benzamide] results in decreased expression of RPL31 mRNA (PMID 27188386)
- [NOG protein co-treated with trichostatin A co-treated with the compound co-treated with 4-(5-benzo(1,3)dioxol-5-yl-4-pyridin-2-yl-1H-imidazol-2-yl)benzamide] results in decreased expression of RPRD2 mRNA (PMID 27188386)
- [NOG protein co-treated with trichostatin A co-treated with the compound co-treated with 4-(5-benzo(1,3)dioxol-5-yl-4-pyridin-2-yl-1H-imidazol-2-yl)benzamide] results in decreased expression of RPS23 mRNA (PMID 27188386)
- [NOG protein co-treated with trichostatin A co-treated with the compound co-treated with 4-(5-benzo(1,3)dioxol-5-yl-4-pyridin-2-yl-1H-imidazol-2-yl)benzamide] results in decreased expression of RPS6KA6 mRNA (PMID 27188386)
- [NOG protein co-treated with trichostatin A co-treated with the compound co-treated with 4-(5-benzo(1,3)dioxol-5-yl-4-pyridin-2-yl-1H-imidazol-2-yl)benzamide] results in decreased expression of RRAGD mRNA (PMID 27188386)
- [NOG protein co-treated with trichostatin A co-treated with the compound co-treated with 4-(5-benzo(1,3)dioxol-5-yl-4-pyridin-2-yl-1H-imidazol-2-yl)benzamide] results in decreased expression of RSF1 mRNA (PMID 27188386)
- [NOG protein co-treated with trichostatin A co-treated with the compound co-treated with 4-(5-benzo(1,3)dioxol-5-yl-4-pyridin-2-yl-1H-imidazol-2-yl)benzamide] results in decreased expression of RSPO2 mRNA (PMID 27188386)
- [NOG protein co-treated with trichostatin A co-treated with the compound co-treated with 4-(5-benzo(1,3)dioxol-5-yl-4-pyridin-2-yl-1H-imidazol-2-yl)benzamide] results in decreased expression of RTKN2 mRNA (PMID 27188386)
- [NOG protein co-treated with trichostatin A co-treated with the compound co-treated with 4-(5-benzo(1,3)dioxol-5-yl-4-pyridin-2-yl-1H-imidazol-2-yl)benzamide] results in decreased expression of RTN1 mRNA (PMID 27188386)
- [NOG protein co-treated with trichostatin A co-treated with the compound co-treated with 4-(5-benzo(1,3)dioxol-5-yl-4-pyridin-2-yl-1H-imidazol-2-yl)benzamide] results in decreased expression of RTN3 mRNA (PMID 27188386)
- [NOG protein co-treated with trichostatin A co-treated with the compound co-treated with 4-(5-benzo(1,3)dioxol-5-yl-4-pyridin-2-yl-1H-imidazol-2-yl)benzamide] results in decreased expression of RUFY3 mRNA (PMID 27188386)
- [NOG protein co-treated with trichostatin A co-treated with the compound co-treated with 4-(5-benzo(1,3)dioxol-5-yl-4-pyridin-2-yl-1H-imidazol-2-yl)benzamide] results in decreased expression of RWDD2A mRNA (PMID 27188386)
- [NOG protein co-treated with trichostatin A co-treated with the compound co-treated with 4-(5-benzo(1,3)dioxol-5-yl-4-pyridin-2-yl-1H-imidazol-2-yl)benzamide] results in decreased expression of RYR3 mRNA (PMID 27188386)
- [NOG protein co-treated with trichostatin A co-treated with the compound co-treated with 4-(5-benzo(1,3)dioxol-5-yl-4-pyridin-2-yl-1H-imidazol-2-yl)benzamide] results in decreased expression of S1PR3 mRNA (PMID 27188386)
- [NOG protein co-treated with trichostatin A co-treated with the compound co-treated with 4-(5-benzo(1,3)dioxol-5-yl-4-pyridin-2-yl-1H-imidazol-2-yl)benzamide] results in decreased expression of SALL1 mRNA (PMID 27188386)
- [NOG protein co-treated with trichostatin A co-treated with the compound co-treated with 4-(5-benzo(1,3)dioxol-5-yl-4-pyridin-2-yl-1H-imidazol-2-yl)benzamide] results in decreased expression of SALL2 mRNA (PMID 27188386)
- [NOG protein co-treated with trichostatin A co-treated with the compound co-treated with 4-(5-benzo(1,3)dioxol-5-yl-4-pyridin-2-yl-1H-imidazol-2-yl)benzamide] results in decreased expression of SALL3 mRNA (PMID 27188386)
- [NOG protein co-treated with trichostatin A co-treated with the compound co-treated with 4-(5-benzo(1,3)dioxol-5-yl-4-pyridin-2-yl-1H-imidazol-2-yl)benzamide] results in decreased expression of SALL4 mRNA (PMID 27188386)
- [NOG protein co-treated with trichostatin A co-treated with the compound co-treated with 4-(5-benzo(1,3)dioxol-5-yl-4-pyridin-2-yl-1H-imidazol-2-yl)benzamide] results in decreased expression of SAMTOR mRNA (PMID 27188386)
- [NOG protein co-treated with trichostatin A co-treated with the compound co-treated with 4-(5-benzo(1,3)dioxol-5-yl-4-pyridin-2-yl-1H-imidazol-2-yl)benzamide] results in decreased expression of SAT2 mRNA (PMID 27188386)
- [NOG protein co-treated with trichostatin A co-treated with the compound co-treated with 4-(5-benzo(1,3)dioxol-5-yl-4-pyridin-2-yl-1H-imidazol-2-yl)benzamide] results in decreased expression of SBNO1 mRNA (PMID 27188386)
- [NOG protein co-treated with trichostatin A co-treated with the compound co-treated with 4-(5-benzo(1,3)dioxol-5-yl-4-pyridin-2-yl-1H-imidazol-2-yl)benzamide] results in decreased expression of SCCPDH mRNA (PMID 27188386)
- [NOG protein co-treated with trichostatin A co-treated with the compound co-treated with 4-(5-benzo(1,3)dioxol-5-yl-4-pyridin-2-yl-1H-imidazol-2-yl)benzamide] results in decreased expression of SCD5 mRNA (PMID 27188386)
- [NOG protein co-treated with trichostatin A co-treated with the compound co-treated with 4-(5-benzo(1,3)dioxol-5-yl-4-pyridin-2-yl-1H-imidazol-2-yl)benzamide] results in decreased expression of SCHIP1 mRNA (PMID 27188386)
- [NOG protein co-treated with trichostatin A co-treated with the compound co-treated with 4-(5-benzo(1,3)dioxol-5-yl-4-pyridin-2-yl-1H-imidazol-2-yl)benzamide] results in decreased expression of SCUBE2 mRNA (PMID 27188386)
- [NOG protein co-treated with trichostatin A co-treated with the compound co-treated with 4-(5-benzo(1,3)dioxol-5-yl-4-pyridin-2-yl-1H-imidazol-2-yl)benzamide] results in decreased expression of SDC2 mRNA (PMID 27188386)
- [NOG protein co-treated with trichostatin A co-treated with the compound co-treated with 4-(5-benzo(1,3)dioxol-5-yl-4-pyridin-2-yl-1H-imidazol-2-yl)benzamide] results in decreased expression of SEC62 mRNA (PMID 27188386)
- [NOG protein co-treated with trichostatin A co-treated with the compound co-treated with 4-(5-benzo(1,3)dioxol-5-yl-4-pyridin-2-yl-1H-imidazol-2-yl)benzamide] results in decreased expression of SELENOM mRNA (PMID 27188386)
- [NOG protein co-treated with trichostatin A co-treated with the compound co-treated with 4-(5-benzo(1,3)dioxol-5-yl-4-pyridin-2-yl-1H-imidazol-2-yl)benzamide] results in decreased expression of SELENOT mRNA (PMID 27188386)
- [NOG protein co-treated with trichostatin A co-treated with the compound co-treated with 4-(5-benzo(1,3)dioxol-5-yl-4-pyridin-2-yl-1H-imidazol-2-yl)benzamide] results in decreased expression of SEMA3A mRNA (PMID 27188386)
- [NOG protein co-treated with trichostatin A co-treated with the compound co-treated with 4-(5-benzo(1,3)dioxol-5-yl-4-pyridin-2-yl-1H-imidazol-2-yl)benzamide] results in decreased expression of SEMA4D mRNA (PMID 27188386)
- [NOG protein co-treated with trichostatin A co-treated with the compound co-treated with 4-(5-benzo(1,3)dioxol-5-yl-4-pyridin-2-yl-1H-imidazol-2-yl)benzamide] results in decreased expression of SENP8 mRNA (PMID 27188386)
- [NOG protein co-treated with trichostatin A co-treated with the compound co-treated with 4-(5-benzo(1,3)dioxol-5-yl-4-pyridin-2-yl-1H-imidazol-2-yl)benzamide] results in decreased expression of SEPTIN10 mRNA (PMID 27188386)
- [NOG protein co-treated with trichostatin A co-treated with the compound co-treated with 4-(5-benzo(1,3)dioxol-5-yl-4-pyridin-2-yl-1H-imidazol-2-yl)benzamide] results in decreased expression of SEPTIN4 mRNA (PMID 27188386)
- [NOG protein co-treated with trichostatin A co-treated with the compound co-treated with 4-(5-benzo(1,3)dioxol-5-yl-4-pyridin-2-yl-1H-imidazol-2-yl)benzamide] results in decreased expression of SERGEF mRNA (PMID 27188386)
- [NOG protein co-treated with trichostatin A co-treated with the compound co-treated with 4-(5-benzo(1,3)dioxol-5-yl-4-pyridin-2-yl-1H-imidazol-2-yl)benzamide] results in decreased expression of SERINC5 mRNA (PMID 27188386)
- [NOG protein co-treated with trichostatin A co-treated with the compound co-treated with 4-(5-benzo(1,3)dioxol-5-yl-4-pyridin-2-yl-1H-imidazol-2-yl)benzamide] results in decreased expression of SERPINF1 mRNA (PMID 27188386)
- [NOG protein co-treated with trichostatin A co-treated with the compound co-treated with 4-(5-benzo(1,3)dioxol-5-yl-4-pyridin-2-yl-1H-imidazol-2-yl)benzamide] results in decreased expression of SESTD1 mRNA (PMID 27188386)
- [NOG protein co-treated with trichostatin A co-treated with the compound co-treated with 4-(5-benzo(1,3)dioxol-5-yl-4-pyridin-2-yl-1H-imidazol-2-yl)benzamide] results in decreased expression of SETBP1 mRNA (PMID 27188386)
- [NOG protein co-treated with trichostatin A co-treated with the compound co-treated with 4-(5-benzo(1,3)dioxol-5-yl-4-pyridin-2-yl-1H-imidazol-2-yl)benzamide] results in decreased expression of SETD2 mRNA (PMID 27188386)
- [NOG protein co-treated with trichostatin A co-treated with the compound co-treated with 4-(5-benzo(1,3)dioxol-5-yl-4-pyridin-2-yl-1H-imidazol-2-yl)benzamide] results in decreased expression of SF3B1 mRNA (PMID 27188386)
- [NOG protein co-treated with trichostatin A co-treated with the compound co-treated with 4-(5-benzo(1,3)dioxol-5-yl-4-pyridin-2-yl-1H-imidazol-2-yl)benzamide] results in decreased expression of SFRP1 mRNA (PMID 27188386)
- [NOG protein co-treated with trichostatin A co-treated with the compound co-treated with 4-(5-benzo(1,3)dioxol-5-yl-4-pyridin-2-yl-1H-imidazol-2-yl)benzamide] results in decreased expression of SFRP2 mRNA (PMID 27188386)
- [NOG protein co-treated with trichostatin A co-treated with the compound co-treated with 4-(5-benzo(1,3)dioxol-5-yl-4-pyridin-2-yl-1H-imidazol-2-yl)benzamide] results in decreased expression of SGCB mRNA (PMID 27188386)
- [NOG protein co-treated with trichostatin A co-treated with the compound co-treated with 4-(5-benzo(1,3)dioxol-5-yl-4-pyridin-2-yl-1H-imidazol-2-yl)benzamide] results in decreased expression of SH3D19 mRNA (PMID 27188386)
- [NOG protein co-treated with trichostatin A co-treated with the compound co-treated with 4-(5-benzo(1,3)dioxol-5-yl-4-pyridin-2-yl-1H-imidazol-2-yl)benzamide] results in decreased expression of SH3RF1 mRNA (PMID 27188386)
- [NOG protein co-treated with trichostatin A co-treated with the compound co-treated with 4-(5-benzo(1,3)dioxol-5-yl-4-pyridin-2-yl-1H-imidazol-2-yl)benzamide] results in decreased expression of SHISA2 mRNA (PMID 27188386)
- [NOG protein co-treated with trichostatin A co-treated with the compound co-treated with 4-(5-benzo(1,3)dioxol-5-yl-4-pyridin-2-yl-1H-imidazol-2-yl)benzamide] results in decreased expression of SHROOM3 mRNA (PMID 27188386)
- [NOG protein co-treated with trichostatin A co-treated with the compound co-treated with 4-(5-benzo(1,3)dioxol-5-yl-4-pyridin-2-yl-1H-imidazol-2-yl)benzamide] results in decreased expression of SINHCAF mRNA (PMID 27188386)
- [NOG protein co-treated with trichostatin A co-treated with the compound co-treated with 4-(5-benzo(1,3)dioxol-5-yl-4-pyridin-2-yl-1H-imidazol-2-yl)benzamide] results in decreased expression of SIX3-AS1 mRNA (PMID 27188386)
- [NOG protein co-treated with trichostatin A co-treated with the compound co-treated with 4-(5-benzo(1,3)dioxol-5-yl-4-pyridin-2-yl-1H-imidazol-2-yl)benzamide] results in decreased expression of SIX3 mRNA (PMID 27188386)
- [NOG protein co-treated with trichostatin A co-treated with the compound co-treated with 4-(5-benzo(1,3)dioxol-5-yl-4-pyridin-2-yl-1H-imidazol-2-yl)benzamide] results in decreased expression of SKA2 mRNA (PMID 27188386)
- [NOG protein co-treated with trichostatin A co-treated with the compound co-treated with 4-(5-benzo(1,3)dioxol-5-yl-4-pyridin-2-yl-1H-imidazol-2-yl)benzamide] results in decreased expression of SKIDA1 mRNA (PMID 27188386)
- [NOG protein co-treated with trichostatin A co-treated with the compound co-treated with 4-(5-benzo(1,3)dioxol-5-yl-4-pyridin-2-yl-1H-imidazol-2-yl)benzamide] results in decreased expression of SKIL mRNA (PMID 27188386)
- [NOG protein co-treated with trichostatin A co-treated with the compound co-treated with 4-(5-benzo(1,3)dioxol-5-yl-4-pyridin-2-yl-1H-imidazol-2-yl)benzamide] results in decreased expression of SLAIN1 mRNA (PMID 27188386)
- [NOG protein co-treated with trichostatin A co-treated with the compound co-treated with 4-(5-benzo(1,3)dioxol-5-yl-4-pyridin-2-yl-1H-imidazol-2-yl)benzamide] results in decreased expression of SLC16A14 mRNA (PMID 27188386)
- [NOG protein co-treated with trichostatin A co-treated with the compound co-treated with 4-(5-benzo(1,3)dioxol-5-yl-4-pyridin-2-yl-1H-imidazol-2-yl)benzamide] results in decreased expression of SLC16A9 mRNA (PMID 27188386)
- [NOG protein co-treated with trichostatin A co-treated with the compound co-treated with 4-(5-benzo(1,3)dioxol-5-yl-4-pyridin-2-yl-1H-imidazol-2-yl)benzamide] results in decreased expression of SLC1A6 mRNA (PMID 27188386)
- [NOG protein co-treated with trichostatin A co-treated with the compound co-treated with 4-(5-benzo(1,3)dioxol-5-yl-4-pyridin-2-yl-1H-imidazol-2-yl)benzamide] results in decreased expression of SLC25A21-AS1 mRNA (PMID 27188386)
- [NOG protein co-treated with trichostatin A co-treated with the compound co-treated with 4-(5-benzo(1,3)dioxol-5-yl-4-pyridin-2-yl-1H-imidazol-2-yl)benzamide] results in decreased expression of SLC25A29 mRNA (PMID 27188386)
- [NOG protein co-treated with trichostatin A co-treated with the compound co-treated with 4-(5-benzo(1,3)dioxol-5-yl-4-pyridin-2-yl-1H-imidazol-2-yl)benzamide] results in decreased expression of SLC25A36 mRNA (PMID 27188386)
- [NOG protein co-treated with trichostatin A co-treated with the compound co-treated with 4-(5-benzo(1,3)dioxol-5-yl-4-pyridin-2-yl-1H-imidazol-2-yl)benzamide] results in decreased expression of SLC2A12 mRNA (PMID 27188386)
- [NOG protein co-treated with trichostatin A co-treated with the compound co-treated with 4-(5-benzo(1,3)dioxol-5-yl-4-pyridin-2-yl-1H-imidazol-2-yl)benzamide] results in decreased expression of SLC35G1 mRNA (PMID 27188386)
- [NOG protein co-treated with trichostatin A co-treated with the compound co-treated with 4-(5-benzo(1,3)dioxol-5-yl-4-pyridin-2-yl-1H-imidazol-2-yl)benzamide] results in decreased expression of SLC38A4 mRNA (PMID 27188386)
- [NOG protein co-treated with trichostatin A co-treated with the compound co-treated with 4-(5-benzo(1,3)dioxol-5-yl-4-pyridin-2-yl-1H-imidazol-2-yl)benzamide] results in decreased expression of SLC39A6 mRNA (PMID 27188386)
- [NOG protein co-treated with trichostatin A co-treated with the compound co-treated with 4-(5-benzo(1,3)dioxol-5-yl-4-pyridin-2-yl-1H-imidazol-2-yl)benzamide] results in decreased expression of SLC6A8 mRNA (PMID 27188386)
- [NOG protein co-treated with trichostatin A co-treated with the compound co-treated with 4-(5-benzo(1,3)dioxol-5-yl-4-pyridin-2-yl-1H-imidazol-2-yl)benzamide] results in decreased expression of SLC7A3 mRNA (PMID 27188386)
- [NOG protein co-treated with trichostatin A co-treated with the compound co-treated with 4-(5-benzo(1,3)dioxol-5-yl-4-pyridin-2-yl-1H-imidazol-2-yl)benzamide] results in decreased expression of SLC7A8 mRNA (PMID 27188386)
- [NOG protein co-treated with trichostatin A co-treated with the compound co-treated with 4-(5-benzo(1,3)dioxol-5-yl-4-pyridin-2-yl-1H-imidazol-2-yl)benzamide] results in decreased expression of SLF1 mRNA (PMID 27188386)
- [NOG protein co-treated with trichostatin A co-treated with the compound co-treated with 4-(5-benzo(1,3)dioxol-5-yl-4-pyridin-2-yl-1H-imidazol-2-yl)benzamide] results in decreased expression of SMAD1 mRNA (PMID 27188386)
- [NOG protein co-treated with trichostatin A co-treated with the compound co-treated with 4-(5-benzo(1,3)dioxol-5-yl-4-pyridin-2-yl-1H-imidazol-2-yl)benzamide] results in decreased expression of SMAD2 mRNA (PMID 27188386)
- [NOG protein co-treated with trichostatin A co-treated with the compound co-treated with 4-(5-benzo(1,3)dioxol-5-yl-4-pyridin-2-yl-1H-imidazol-2-yl)benzamide] results in decreased expression of SMARCE1 mRNA (PMID 27188386)
- [NOG protein co-treated with trichostatin A co-treated with the compound co-treated with 4-(5-benzo(1,3)dioxol-5-yl-4-pyridin-2-yl-1H-imidazol-2-yl)benzamide] results in decreased expression of SMC3 mRNA (PMID 27188386)
- [NOG protein co-treated with trichostatin A co-treated with the compound co-treated with 4-(5-benzo(1,3)dioxol-5-yl-4-pyridin-2-yl-1H-imidazol-2-yl)benzamide] results in decreased expression of SMC5 mRNA (PMID 27188386)
- [NOG protein co-treated with trichostatin A co-treated with the compound co-treated with 4-(5-benzo(1,3)dioxol-5-yl-4-pyridin-2-yl-1H-imidazol-2-yl)benzamide] results in decreased expression of SMCHD1 mRNA (PMID 27188386)
- [NOG protein co-treated with trichostatin A co-treated with the compound co-treated with 4-(5-benzo(1,3)dioxol-5-yl-4-pyridin-2-yl-1H-imidazol-2-yl)benzamide] results in decreased expression of SMCO4 mRNA (PMID 27188386)
- [NOG protein co-treated with trichostatin A co-treated with the compound co-treated with 4-(5-benzo(1,3)dioxol-5-yl-4-pyridin-2-yl-1H-imidazol-2-yl)benzamide] results in decreased expression of SMIM14 mRNA (PMID 27188386)
- [NOG protein co-treated with trichostatin A co-treated with the compound co-treated with 4-(5-benzo(1,3)dioxol-5-yl-4-pyridin-2-yl-1H-imidazol-2-yl)benzamide] results in decreased expression of SMOC1 mRNA (PMID 27188386)
- [NOG protein co-treated with trichostatin A co-treated with the compound co-treated with 4-(5-benzo(1,3)dioxol-5-yl-4-pyridin-2-yl-1H-imidazol-2-yl)benzamide] results in decreased expression of SNAP91 mRNA (PMID 27188386)
- [NOG protein co-treated with trichostatin A co-treated with the compound co-treated with 4-(5-benzo(1,3)dioxol-5-yl-4-pyridin-2-yl-1H-imidazol-2-yl)benzamide] results in decreased expression of SNHG10 mRNA (PMID 27188386)
- [NOG protein co-treated with trichostatin A co-treated with the compound co-treated with 4-(5-benzo(1,3)dioxol-5-yl-4-pyridin-2-yl-1H-imidazol-2-yl)benzamide] results in decreased expression of SNX16 mRNA (PMID 27188386)
- [NOG protein co-treated with trichostatin A co-treated with the compound co-treated with 4-(5-benzo(1,3)dioxol-5-yl-4-pyridin-2-yl-1H-imidazol-2-yl)benzamide] results in decreased expression of SNX25 mRNA (PMID 27188386)
- [NOG protein co-treated with trichostatin A co-treated with the compound co-treated with 4-(5-benzo(1,3)dioxol-5-yl-4-pyridin-2-yl-1H-imidazol-2-yl)benzamide] results in decreased expression of SOBP mRNA (PMID 27188386)
- [NOG protein co-treated with trichostatin A co-treated with the compound co-treated with 4-(5-benzo(1,3)dioxol-5-yl-4-pyridin-2-yl-1H-imidazol-2-yl)benzamide] results in decreased expression of SOCS3 mRNA (PMID 27188386)
- [NOG protein co-treated with trichostatin A co-treated with the compound co-treated with 4-(5-benzo(1,3)dioxol-5-yl-4-pyridin-2-yl-1H-imidazol-2-yl)benzamide] results in decreased expression of SOCS5 mRNA (PMID 27188386)
- [NOG protein co-treated with trichostatin A co-treated with the compound co-treated with 4-(5-benzo(1,3)dioxol-5-yl-4-pyridin-2-yl-1H-imidazol-2-yl)benzamide] results in decreased expression of SOCS6 mRNA (PMID 27188386)
- [NOG protein co-treated with trichostatin A co-treated with the compound co-treated with 4-(5-benzo(1,3)dioxol-5-yl-4-pyridin-2-yl-1H-imidazol-2-yl)benzamide] results in decreased expression of SORCS2 mRNA (PMID 27188386)
- [NOG protein co-treated with trichostatin A co-treated with the compound co-treated with 4-(5-benzo(1,3)dioxol-5-yl-4-pyridin-2-yl-1H-imidazol-2-yl)benzamide] results in decreased expression of SORL1 mRNA (PMID 27188386)
- [NOG protein co-treated with trichostatin A co-treated with the compound co-treated with 4-(5-benzo(1,3)dioxol-5-yl-4-pyridin-2-yl-1H-imidazol-2-yl)benzamide] results in decreased expression of SOX11 mRNA (PMID 27188386)
- [NOG protein co-treated with trichostatin A co-treated with the compound co-treated with 4-(5-benzo(1,3)dioxol-5-yl-4-pyridin-2-yl-1H-imidazol-2-yl)benzamide] results in decreased expression of SOX1 mRNA (PMID 27188386)
- [NOG protein co-treated with trichostatin A co-treated with the compound co-treated with 4-(5-benzo(1,3)dioxol-5-yl-4-pyridin-2-yl-1H-imidazol-2-yl)benzamide] results in decreased expression of SOX2 mRNA (PMID 27188386)
- [NOG protein co-treated with trichostatin A co-treated with the compound co-treated with 4-(5-benzo(1,3)dioxol-5-yl-4-pyridin-2-yl-1H-imidazol-2-yl)benzamide] results in decreased expression of SOX2-OT mRNA (PMID 27188386)
- [NOG protein co-treated with trichostatin A co-treated with the compound co-treated with 4-(5-benzo(1,3)dioxol-5-yl-4-pyridin-2-yl-1H-imidazol-2-yl)benzamide] results in decreased expression of SOX3 mRNA (PMID 27188386)
- [NOG protein co-treated with trichostatin A co-treated with the compound co-treated with 4-(5-benzo(1,3)dioxol-5-yl-4-pyridin-2-yl-1H-imidazol-2-yl)benzamide] results in decreased expression of SOX4 mRNA (PMID 27188386)
- [NOG protein co-treated with trichostatin A co-treated with the compound co-treated with 4-(5-benzo(1,3)dioxol-5-yl-4-pyridin-2-yl-1H-imidazol-2-yl)benzamide] results in decreased expression of SP4 mRNA (PMID 27188386)
- [NOG protein co-treated with trichostatin A co-treated with the compound co-treated with 4-(5-benzo(1,3)dioxol-5-yl-4-pyridin-2-yl-1H-imidazol-2-yl)benzamide] results in decreased expression of SP8 mRNA (PMID 27188386)
- [NOG protein co-treated with trichostatin A co-treated with the compound co-treated with 4-(5-benzo(1,3)dioxol-5-yl-4-pyridin-2-yl-1H-imidazol-2-yl)benzamide] results in decreased expression of SPA17 mRNA (PMID 27188386)
- [NOG protein co-treated with trichostatin A co-treated with the compound co-treated with 4-(5-benzo(1,3)dioxol-5-yl-4-pyridin-2-yl-1H-imidazol-2-yl)benzamide] results in decreased expression of SPAG5 mRNA (PMID 27188386)
- [NOG protein co-treated with trichostatin A co-treated with the compound co-treated with 4-(5-benzo(1,3)dioxol-5-yl-4-pyridin-2-yl-1H-imidazol-2-yl)benzamide] results in decreased expression of SPAG9 mRNA (PMID 27188386)
- [NOG protein co-treated with trichostatin A co-treated with the compound co-treated with 4-(5-benzo(1,3)dioxol-5-yl-4-pyridin-2-yl-1H-imidazol-2-yl)benzamide] results in decreased expression of SPAST mRNA (PMID 27188386)
- [NOG protein co-treated with trichostatin A co-treated with the compound co-treated with 4-(5-benzo(1,3)dioxol-5-yl-4-pyridin-2-yl-1H-imidazol-2-yl)benzamide] results in decreased expression of SPATA7 mRNA (PMID 27188386)
- [NOG protein co-treated with trichostatin A co-treated with the compound co-treated with 4-(5-benzo(1,3)dioxol-5-yl-4-pyridin-2-yl-1H-imidazol-2-yl)benzamide] results in decreased expression of SPON1 mRNA (PMID 27188386)
- [NOG protein co-treated with trichostatin A co-treated with the compound co-treated with 4-(5-benzo(1,3)dioxol-5-yl-4-pyridin-2-yl-1H-imidazol-2-yl)benzamide] results in decreased expression of SPOP mRNA (PMID 27188386)
- [NOG protein co-treated with trichostatin A co-treated with the compound co-treated with 4-(5-benzo(1,3)dioxol-5-yl-4-pyridin-2-yl-1H-imidazol-2-yl)benzamide] results in decreased expression of SPRED1 mRNA (PMID 27188386)
- [NOG protein co-treated with trichostatin A co-treated with the compound co-treated with 4-(5-benzo(1,3)dioxol-5-yl-4-pyridin-2-yl-1H-imidazol-2-yl)benzamide] results in decreased expression of SPRED2 mRNA (PMID 27188386)
- [NOG protein co-treated with trichostatin A co-treated with the compound co-treated with 4-(5-benzo(1,3)dioxol-5-yl-4-pyridin-2-yl-1H-imidazol-2-yl)benzamide] results in decreased expression of SPRY1 mRNA (PMID 27188386)
- [NOG protein co-treated with trichostatin A co-treated with the compound co-treated with 4-(5-benzo(1,3)dioxol-5-yl-4-pyridin-2-yl-1H-imidazol-2-yl)benzamide] results in decreased expression of SREK1IP1 mRNA (PMID 27188386)
- [NOG protein co-treated with trichostatin A co-treated with the compound co-treated with 4-(5-benzo(1,3)dioxol-5-yl-4-pyridin-2-yl-1H-imidazol-2-yl)benzamide] results in decreased expression of SS18L2 mRNA (PMID 27188386)
- [NOG protein co-treated with trichostatin A co-treated with the compound co-treated with 4-(5-benzo(1,3)dioxol-5-yl-4-pyridin-2-yl-1H-imidazol-2-yl)benzamide] results in decreased expression of SSBP2 mRNA (PMID 27188386)
- [NOG protein co-treated with trichostatin A co-treated with the compound co-treated with 4-(5-benzo(1,3)dioxol-5-yl-4-pyridin-2-yl-1H-imidazol-2-yl)benzamide] results in decreased expression of SSX2IP mRNA (PMID 27188386)
- [NOG protein co-treated with trichostatin A co-treated with the compound co-treated with 4-(5-benzo(1,3)dioxol-5-yl-4-pyridin-2-yl-1H-imidazol-2-yl)benzamide] results in decreased expression of ST6GALNAC5 mRNA (PMID 27188386)
- [NOG protein co-treated with trichostatin A co-treated with the compound co-treated with 4-(5-benzo(1,3)dioxol-5-yl-4-pyridin-2-yl-1H-imidazol-2-yl)benzamide] results in decreased expression of STAT5B mRNA (PMID 27188386)
- [NOG protein co-treated with trichostatin A co-treated with the compound co-treated with 4-(5-benzo(1,3)dioxol-5-yl-4-pyridin-2-yl-1H-imidazol-2-yl)benzamide] results in decreased expression of STC2 mRNA (PMID 27188386)
- [NOG protein co-treated with trichostatin A co-treated with the compound co-treated with 4-(5-benzo(1,3)dioxol-5-yl-4-pyridin-2-yl-1H-imidazol-2-yl)benzamide] results in decreased expression of STK32A mRNA (PMID 27188386)
- [NOG protein co-treated with trichostatin A co-treated with the compound co-treated with 4-(5-benzo(1,3)dioxol-5-yl-4-pyridin-2-yl-1H-imidazol-2-yl)benzamide] results in decreased expression of STK32C mRNA (PMID 27188386)
- [NOG protein co-treated with trichostatin A co-treated with the compound co-treated with 4-(5-benzo(1,3)dioxol-5-yl-4-pyridin-2-yl-1H-imidazol-2-yl)benzamide] results in decreased expression of STON1 mRNA (PMID 27188386)
- [NOG protein co-treated with trichostatin A co-treated with the compound co-treated with 4-(5-benzo(1,3)dioxol-5-yl-4-pyridin-2-yl-1H-imidazol-2-yl)benzamide] results in decreased expression of STON2 mRNA (PMID 27188386)
- [NOG protein co-treated with trichostatin A co-treated with the compound co-treated with 4-(5-benzo(1,3)dioxol-5-yl-4-pyridin-2-yl-1H-imidazol-2-yl)benzamide] results in decreased expression of STOX1 mRNA (PMID 27188386)
- [NOG protein co-treated with trichostatin A co-treated with the compound co-treated with 4-(5-benzo(1,3)dioxol-5-yl-4-pyridin-2-yl-1H-imidazol-2-yl)benzamide] results in decreased expression of STRIP2 mRNA (PMID 27188386)
- [NOG protein co-treated with trichostatin A co-treated with the compound co-treated with 4-(5-benzo(1,3)dioxol-5-yl-4-pyridin-2-yl-1H-imidazol-2-yl)benzamide] results in decreased expression of STYX mRNA (PMID 27188386)
- [NOG protein co-treated with trichostatin A co-treated with the compound co-treated with 4-(5-benzo(1,3)dioxol-5-yl-4-pyridin-2-yl-1H-imidazol-2-yl)benzamide] results in decreased expression of SUGP2 mRNA (PMID 27188386)
- [NOG protein co-treated with trichostatin A co-treated with the compound co-treated with 4-(5-benzo(1,3)dioxol-5-yl-4-pyridin-2-yl-1H-imidazol-2-yl)benzamide] results in decreased expression of SULF1 mRNA (PMID 27188386)
- [NOG protein co-treated with trichostatin A co-treated with the compound co-treated with 4-(5-benzo(1,3)dioxol-5-yl-4-pyridin-2-yl-1H-imidazol-2-yl)benzamide] results in decreased expression of SUMO3 mRNA (PMID 27188386)
- [NOG protein co-treated with trichostatin A co-treated with the compound co-treated with 4-(5-benzo(1,3)dioxol-5-yl-4-pyridin-2-yl-1H-imidazol-2-yl)benzamide] results in decreased expression of SUPT16H mRNA (PMID 27188386)
- [NOG protein co-treated with trichostatin A co-treated with the compound co-treated with 4-(5-benzo(1,3)dioxol-5-yl-4-pyridin-2-yl-1H-imidazol-2-yl)benzamide] results in decreased expression of SUSD6 mRNA (PMID 27188386)
- [NOG protein co-treated with trichostatin A co-treated with the compound co-treated with 4-(5-benzo(1,3)dioxol-5-yl-4-pyridin-2-yl-1H-imidazol-2-yl)benzamide] results in decreased expression of SV2A mRNA (PMID 27188386)
- [NOG protein co-treated with trichostatin A co-treated with the compound co-treated with 4-(5-benzo(1,3)dioxol-5-yl-4-pyridin-2-yl-1H-imidazol-2-yl)benzamide] results in decreased expression of SVIP mRNA (PMID 27188386)
- [NOG protein co-treated with trichostatin A co-treated with the compound co-treated with 4-(5-benzo(1,3)dioxol-5-yl-4-pyridin-2-yl-1H-imidazol-2-yl)benzamide] results in decreased expression of SYNCRIP mRNA (PMID 27188386)
- [NOG protein co-treated with trichostatin A co-treated with the compound co-treated with 4-(5-benzo(1,3)dioxol-5-yl-4-pyridin-2-yl-1H-imidazol-2-yl)benzamide] results in decreased expression of SYNE2 mRNA (PMID 27188386)
- [NOG protein co-treated with trichostatin A co-treated with the compound co-treated with 4-(5-benzo(1,3)dioxol-5-yl-4-pyridin-2-yl-1H-imidazol-2-yl)benzamide] results in decreased expression of SYT11 mRNA (PMID 27188386)
- [NOG protein co-treated with trichostatin A co-treated with the compound co-treated with 4-(5-benzo(1,3)dioxol-5-yl-4-pyridin-2-yl-1H-imidazol-2-yl)benzamide] results in decreased expression of SYT1 mRNA (PMID 27188386)

Compound: dorsomorphin (MeSH C516138)
